Characterised fungal biosynthetic genes: enfumafungin (FunBGCs)

Organism: Hormonema carpetanum ATCC 74360

Genes, in cluster order
- efuH (AWW17218.1): cytochrome P450 monooxygenase EfuH